# [L-Asp(4-L-Arg)]n
KEGG compound C19709
Also called: Cyanophycin

Properties
* Formula: H2O(C10H17N5O4)n

Reactions
* ATP + [L-Asp(4-L-Arg)]n + L-Aspartate <=> ADP + Orthophosphate + [L-Asp(4-L-Arg)]n-L-Asp (R09592, EC 6.3.2.29)
* [L-Asp(4-L-Arg)]n+1(n) + H2O <=> [L-Asp(4-L-Arg)]n(n-1) + L-Asp(4-L-Arg) (R09722, EC 3.4.15.6)

Comment
* Generic compound in reaction hierarchy

Cross-references
* PubChem: 135626177
